Receptor: Il11ra2
Organism: Mus musculus
Protein name: Interleukin-11 receptor subunit alpha-2

Ligands in cell-cell communication lists:
Il11 (Interleukin-11): listed by OmniPath ligrecextra; stimulation; PMID 8940087, 10948192, 7670098, 10504396, 16189514, 26551460, 37985757, 23331499, 12740032